Multiple substrates of the PI 3-kinase/Akt pathway mediate growth and metabolic signals in skeletal muscle
Metabolic benefits of resistance training and fast glycolytic skeletal muscle. Nathan K. LeBrasseur, et al. Am J Physiol Endocrinol Metab. 2011 Jan;300(1):E3-E10. PMC3023213, F1

Multiple substrates of the PI 3-kinase/Akt pathway mediate growth and metabolic signals in skeletal muscle. As discussed in the text, the PI 3-kinase/Akt network carries a tremendous burden as a mediator of protein synthesis, protein degradation, glucose transport and glycogen synthesis. Many of PI 3-kinase/Akt effectors exhibit functional diversity; that is, instead of one substrate one function, most substrates regulate multiple physiological processes including but not limited to growth and metabolism (reviewed in Ref. ). Of particular interest is better understanding how resistance training and resistance training-like mimetics (e.g., inhibitors of myostatin) that clearly impact skeletal muscle mass and fast glycolytic fibers enhance skeletal muscle's responsiveness to insulin, augment glucose use and storage, and improve systemic metabolism.
